References for The B9-Domain Protein Complex Diffusion Barrier for Ciliary Membrane Proteins (CB9DB) Family (TC 8.A.170)
============================================================

Dawe, H.R., M. Adams, G. Wheway, K. Szymanska, C.V. Logan, A.A. Noegel, K. Gull, and C.A. Johnson. (2009). Nesprin-2 interacts with meckelin and mediates ciliogenesis via remodelling of the actin cytoskeleton. J Cell Sci 122: 2716-2726.
Dawe, H.R., U.M. Smith, A.R. Cullinane, D. Gerrelli, P. Cox, J.L. Badano, S. Blair-Reid, N. Sriram, N. Katsanis, T. Attie-Bitach, S.C. Afford, A.J. Copp, D.A. Kelly, K. Gull, and C.A. Johnson. (2007). The Meckel-Gruber Syndrome proteins MKS1 and meckelin interact and are required for primary cilium formation. Hum Mol Genet 16: 173-186.
Okazaki, M., T. Kobayashi, S. Chiba, R. Takei, L. Liang, K. Nakayama, and Y. Katoh. (2020). Formation of the B9-domain protein complex MKS1-B9D2-B9D1 is essential as a diffusion barrier for ciliary membrane proteins. Mol. Biol. Cell 31: 2259-2268.
Tammachote, R., C.J. Hommerding, R.M. Sinders, C.A. Miller, P.G. Czarnecki, A.C. Leightner, J.L. Salisbury, C.J. Ward, V.E. Torres, V.H. Gattone, 2nd, and P.C. Harris. (2009). Ciliary and centrosomal defects associated with mutation and depletion of the Meckel syndrome genes MKS1 and MKS3. Hum Mol Genet 18: 3311-3323.